Relations of Homo sapiens FMC1 in Comparative Toxicogenomics Database, through Pathway Commons
This database curates links between chemicals and genes. Its gene-to-gene pairs are inferred by rule, often only because both genes are linked to the same chemical, so the cited papers may not show a direct effect.

FMC1 controls expression of PARP1 [PMID 29371327].
FMC1 has its expression controlled by NOG [PMID 27188386].
FMC1 is affected by 17beta-estradiol [PMID 23019147]; CCCP [PMID 29371327]; CGP 52608 [PMID 28238834]; FR900359 [PMID 37730182]; N-methyl-4-phenylpyridinium [PMID 29371327]; bafilomycin A1 [PMID 29371327]; beauvericin [PMID 32407736]; cisplatin [PMID 27392435]; cyclosporin A [PMID 20106945, 25562108]; dorsomorphin [PMID 27188386]; enniatin [PMID 32407736]; entinostat [PMID 27188386]; hydrogen peroxide [PMID 20044591]; quercetin [PMID 21632981]; rotenone [PMID 29371327]; temozolomide [PMID 31758290]; trichostatin A [PMID 26272509, 27188386]; valproic acid [PMID 23179753, 24935251, 25979313, 28001369, 29154799].
FMC1 is in a complex with RORA.